EC 5.3.4.1: protein disulfide-isomerase (BRENDA) (part 3 of 20)
Reaction: catalyses the rearrangement of -S-S- bonds in proteins

Protein (continued):
- P4HB (P07237); Homo sapiens [Koivunen 1999, Li 2005, Gruber 2006, Gowthaman 2008, Hernandez 2008, Denisov 2009, Caba 2018, Yang 2014, Neves 2017]
- P4HB (P07237), PDIA4 (P13667), PDIA3 (P30101), PDIA2 (Q13087) (P4HB (P07237): PDIA1; PDIA4 (P13667): ERp72 or PDIA4, respecitvely; PDIA3 (P30101): ERp57; PDIA2 (Q13087): PDIA2 precursor); Homo sapiens [Maattanen 2006]
- P55059; Humicola insolens [Serve 2010, Inagaki 2015, Yagi-Utsumi 2015]
- PCHAS_0935200 (Q5UAH0) (chabaudi); Plasmodium chabaudi [Novo 2009]
- PDI (C0JBY4); Penaeus vannamei [Vargas-Albores 2009]
- PDI (Q2XQR3) (isozyme PDI-8); Plasmodium vivax, Plasmodium vivax Sal1 [Mahajan 2006]
- PDI (Q2XQR5) (isozyme PDI-8); Plasmodium knowlesi, Plasmodium knowlesi H [Mahajan 2006]
- pdi (Q9C1Z8); Komagataella pastoris [Tsai 2005]
- PDI (Q9GPH2); Bombyx mori [Goo 2008b]
- PDI-1 (O97451), PDI-2 (O97452), Q9U015 (PDI-2 (O97452): PD-2 precursor; Q9U015: PD-3 precursor); Giardia intestinalis [Knodler 1999]
- pdi-52 (A7YBW7), pdi-47 (A7YBX0), pdi-40 (A7YBX2), pdi-15 (A7YBX4) (pdi-52 (A7YBW7): 52 kDa isozyme; pdi-47 (A7YBX0): 47 kDa isozyme, fragment; pdi-40 (A7YBX2): 40 kDa isozyme, fragment; pdi-15 (A7YBX4): 15 kDa isozyme, fragment); Leishmania amazonensis [Hong 2007]
- pdi-6 (Q11067); Caenorhabditis elegans [Eletto 2014]
- pdi-p5 (E1CAJ6) (PDI-P5; isozymes PDIA3 and PDI-P5); Sus scrofa [Akama 2010]
- PDI1 (P17967); Saccharomyces cerevisiae [Gruber 2006, Roemer 2016]
- PDIA2 (Q13087); Homo sapiens [Fu 2010]
- Pdia3 (P27773) (PDIA3; C57BL/6 mice); Mus musculus, Mus musculus C57BL/6 [Tamang 2009]
- PDIA3 (P30101); Homo sapiens [Kozlov 2006]
- PDIA4 (P13667); Homo sapiens [Kozlov 2010]
- Pdia4 (P38659); Rattus norvegicus [Kozlov 2009]
- PDIL1-1 (Q53LQ0); Oryza sativa Japonica Group [Onda 2014]
- PDIL1-1 (Q53LQ0), PDIL2-3 (Q67UF5) (PDIL1-1 (Q53LQ0): cultivar Kinmaze; PDIL2-3 (Q67UF5): cultivar Kinmaze); Oryza sativa [Onda 2011]
- PMI0440 (B4EV21); Proteus mirabilis, Proteus mirabilis HI4320 [Furlong 2019]
- PY00638 (Q7RRT0) (isozyme PDI-8); Plasmodium yoelii [Mahajan 2006]
- SCO2 (Q93YN0); Arabidopsis thaliana [Shimada 2007]
- SPAC17H9.14c (O13811) (precursor; strain KP1); Schizosaccharomyces pombe, Schizosaccharomyces pombe 972 [Kim 2006]
- SSO0192 (Q980T5); Saccharolobus solfataricus, Saccharolobus solfataricus P2 [Pedone 2006]
- TXNDC5 (Q8NBS9); Homo sapiens [Gulerez 2012, Chawsheen 2019]

Reaction and mechanism:
- catalyses the rearrangement of -S-S- bonds in proteins (PDI introduces disulfides into proteins, oxidase activity, and provides quality control by catalyzing the rearrangement of incorrect disulfides, isomerase activity); Saccharomyces cerevisiae [Xiao 2004]
- catalyses the rearrangement of -S-S- bonds in proteins (active site location, structure, and redox state); Saccharomyces cerevisiae [Tian 2006]
- catalyses the rearrangement of -S-S- bonds in proteins (active site structure); Saccharomyces cerevisiae [Wilkinson 2005]
- catalyses the rearrangement of -S-S- bonds in proteins (disulfide formation and isomerization mechanism by domains a and a', during transfer of oxidizing or reducing equivalents to substrates, the CXXC active site cycles between its oxidized, disulfide and reduced, thiol states); Escherichia coli, Homo sapiens, Rattus norvegicus, Bos taurus [Wilkinson 2004]
- catalyses the rearrangement of -S-S- bonds in proteins (mechanism); Homo sapiens, Rattus norvegicus, Bos taurus, eukaryota [Freedman 1988, Noiva 1994]
- catalyses the rearrangement of -S-S- bonds in proteins (mechanism of enzyme-assisted folding of plant cyclotides); Oldenlandia affinis [Gruber 2007]
- catalyses the rearrangement of -S-S- bonds in proteins (protein with nonconsecutive disulfie bonds require activity of DsbC for their full activity, the disulfide bonds are formed during the translocation across the cytoplasmic membrane); Escherichia coli [Berkmen 2005]
- catalyses the rearrangement of -S-S- bonds in proteins (reaction mechanism); Escherichia coli [Tapley 2007]
- catalyses the rearrangement of -S-S- bonds in proteins (structure of oxidized and reduced active site, the active site motif is -C-X-X-C-); Escherichia coli [Banaszak 2004]
- catalyses the rearrangement of -S-S- bonds in proteins (substrate binding and catalytic mechanism); Chlamydomonas reinhardtii, Escherichia coli, Arabidopsis thaliana, Homo sapiens, Saccharomyces cerevisiae [Gruber 2006]
- catalyses the rearrangement of -S-S- bonds in proteins (the catalytic domain, residues 88-231, shows a thioredoxin fold with a helical insert, and an active site motif -C-X-X-C-, active site structure); Escherichia coli [Heras 2004]
- catalyses the rearrangement of -S-S- bonds in proteins (the nucleophilic C36 thiol of the protein disulfide isomerase a domain is positioned over the N-terminus of the alpha2 helix. The H38 amide in the reduced enzyme exhibits a maximum rate of exchange at pH 5 due to efficient general base catalysis by the neutral imidazole of its own side chain and suppression of its exchange by the ionization of the C36 thiol. Ionization of this thiol and deprotonation of the H38 side chain suppress the C39 amide hydroxide-catalyzed exchange by a million-fold. The electrostatic potential within the active site stabilizes the two distinct transition states that lead to substrate reduction and oxidation); Homo sapiens [Hernandez 2008]

Natural substrates and products:
- AGR2 is essential for production of intestinal mucin MUC2, but is not required for establishment of intestinal secretory epithelial cell lineages; Mus musculus [Park 2009]
- DsbA and DsbC are involved in disulfide bond formation and play an important role in the formation of extracellular enzymes, DsbA is important in lipase stability and excretion; Pseudomonas aeruginosa [Urban 2001]
- DsbB is an integral membrane protein responsible for the de novo synthesis of disulfide bonds in the Escherichia coli periplasm, disulfide bond formation is catalyzed by the DsbA/DsbB system, DsbA is critical for catalyzing disulfide bond formation in proteins in the bacterial periplasm, which it accomplishes by directly oxidizing substrate proteins via dithiol-disulfide exchange, DsbA donates its disulfide bond directly to substrate proteins, in the process of transferring electrons from DsbA to a tightly bound ubiquinone cofactor, DsbB undergoes an unusual spectral transition, DsbA must be reoxidized by an electron acceptor, mechanism, overview; Escherichia coli [Tapley 2007]
- DsbC resolves incorrect disulfides whose formation has been catalyzed by redox-active copper; Escherichia coli [Hiniker 2005]
- ER protein 57, ERP-57, also known as PDIA3, has disulfide oxidoreductase and isomerase activity. ERP-57 interacts with calnexin, CANX, a chaperone protein and a lectin that binds glycoproteins through a transient oligosaccharide intermediate, thought to prevent a rapid degradation, as well as endoplasmic reticulum retention, of misfolded proteins, overview; Homo sapiens [Ayala Yanez 2010]
- GmPDIL-1 and GmPDIL-2 function as molecular chaperones, and prevent the aggregation of unfolded rhodanese, while GmPDIL-3a and GmPDIL-3b do not; Glycine max [Iwasaki 2009]
- HlPDI-1 might be involved in tick blood feeding and Babesia parasite infection in ticks; Haemaphysalis longicornis [Liao 2007]
- HlPDI-3 might be involved in tick blood feeding and Babesia parasite infection in ticks; Haemaphysalis longicornis [Liao 2007]
- PDI can function as a high-capacity intracellular 17beta-estradiol-binding protein that increases the concentration and accumulation of 17beta-estradiol in live cells. The intracellular PDI-bound 17beta-estradiol can be released from PDI upon a drop in 17beta-estradiol levels and the released 17beta-estradiol can augment estrogen receptor-mediated transcriptional activity and mitogenic actions in cultured cells. The binding of 17beta-estradiol by PDI also reduces the rate of metabolic disposition of this hormone; Homo sapiens [Fu 2008]
- PDI catalyzes disulfide bond formation in the endoplasmic reticulum; Homo sapiens [Denisov 2009]
- PDI has an important function in the correct folding of nascent polypeptides, which is a crucial step in the mechanism which delivers tick proteins to the secretion pathway important for blood feeding; Amblyomma variegatum [Knizetova 2006]
- PDI has dehydroascorbate reductase activity, PDI may play a role in the intraluminal dehydroascorbate reduction; Rattus norvegicus [Nardai 2001]
- PDI has two distinct functions: acting as a molecular chaperone to maintain properly folded proteins and regulating the redox state of proteins by catalyzing the thiol-disulfide exchange reaction through two thioredoxin-like domains; Homo sapiens [Schultz-Norton 2006]
- PDI is a catalyst of isomerization of substrate protein intra- and extramolecular disulfide bridges and also has 3,3',5-triiodo-L-thyronine-binding activity and molecular chaperone-like activity; Rattus norvegicus [Okada 2009]
- PDI is a major protein in the endoplasmic reticulum, operating as an essential folding catalyst and molecular chaperone for disulfide-containing proteins by catalyzing the formation, rearrangement, and breakage of their disulfide bridges; Humicola insolens [Serve 2010]
- PDI is a multifunctional protein required for many aspects of protein folding and transit through the endoplasmic reticulum, the PDI activity is essential for viability, collagen biogenesis and extracellular matrix formation, PDI-2 is required for the normal function of prolyl 4-hydroxylase, a key collagen-modifying enzyme, overview, PDI-2 is required for normal post-embryonic development, all isozymes are synergistically essential for embryonic development in this nematode; Caenorhabditis elegans [Winter 2007]
- PDI is a multifunctional protein required for many aspects of protein folding and transit through the endoplasmic reticulum, the PDI activity is essential for viability, collagen biogenesis and extracellular matrix formation, overview, all isozymes are synergistically essential for embryonic development in this nematode; Caenorhabditis elegans [Winter 2007]
- PDI is a multifunctional protein that is critically involved in the folding, assembly, and shedding of many cellular proteins via its isomerase activity in addition to being considered to function as an intracellular hormone reservoir; Rattus norvegicus [Hiroi 2006]
- PDI is a subunit of the enzyme prolyl-4-hydroxylase, which catalyzes the formation of 4-hydroxyprolyl residues in nascent collagen-like polypeptides. PDI is also a subunit of a triacylglycerol transfer protein, which facilitates the incorporation of lipids into newly synthesized core lipoproteins within the endoplasmic reticulum. The function of PDI is to maintain the alpha-subunit of this enzyme in an active form; eukaryota [Freeman 1994]
- PDI is able to renature reduced-denatured RNase. Plasma transglutaminase-coagulation factor XIII, FXIII, also shows PDI activity with reduced-denatured RNase, its PDI activity is located on the A subunit; Bos taurus [Lahav 2009]
- PDI is involved in the cellular growth and response to nutritional and oxidative stress, regulation, overview; Schizosaccharomyces pombe, Schizosaccharomyces pombe 972 [Kim 2006]
- PDI is required in vivo for both fibrin generation and platelet thrombus formation; Mus musculus [Cho 2008]
- PDI oxidizes pairs of cysteines to form disulfide bonds and can also shuffle incorrect disulfides into their correct pairings, function and mechanism of PDI, bacterial machinery for disulfide formation and oxidative protein folding, overview; Escherichia coli [Gruber 2006]
- PDI plays a key role in catalyzing the folding of secretory proteins; Saccharomyces cerevisiae [Tian 2006]
- PDI possesses an anomalously low thiol pKa and is fine-tuned to catalyze oxidative folding in the lumen of the endoplasmic reticulum where the ambient pH of about 7 would otherwise retard thioldisulfide exchange reactions and hinder acquisition of the native fold; Rattus norvegicus [Wang 2008c]
- PDI specifically associates with signal peptide peptidase, SPP, independently of human cytomegalovirus glycoprotein US2, but not with Derlin-1; Homo sapiens [Lee 2010a]
- PDI specifically binds 3,3',5-triiodo-L-thyronine; Mus musculus, Homo sapiens, Rattus norvegicus [Okada 2010]
- PDIA1, and probably also PDIA3, shows cytotoxic regulatory protein 2, CxRP2, activity in T-cells, acting as perforin inhibitor associated with cytotoxic T cell granules, overview. Perforin is a membrane-permeabilizing protein important to T cell cytotoxic action; Rattus norvegicus, Mus musculus, Mus musculus C57BL/6 [Tamang 2009]
- PDIA3 shows chaperone activity to promote oxidative refolding of reduced denatured lysozyme, meanwhile PDI-P5 exhibits anti-chaperone activity to inhibit oxidative refolding of lysozyme at an equimolar ratio; Sus scrofa [Akama 2010]
- PDILT forms intermolecular disulfide bonds in testis; Mus musculus [van Lith 2005]
- PDIis responsible for correct disulfide bond formation of proteins in the endoplasmic reticulum, it recognize unfolded proteins and can be selective for specific proteins or classes; Homo sapiens [Kozlov 2006]
- PDIp also shows chaperone activity in preventing the aggregation of reduced insulin B chain and denatured D-glyceraldehyde-3-phosphate dehydrogenase, PDIp can form stable complexes with thermal-denatured substrate proteins, e.g. MCF-7 cellular proteins, independently of their enzymatic activity. The b-b' fragment of PDIp, which does not contain the active sites and is devoid of enzymatic activity, still has chaperone activity; Homo sapiens [Fu 2010]
- RB60 is an atypical PDI that functions as a member of a redox regulatory protein complex controlling translation in the chloroplast, the enzyme is essential in the endoplasmic reticulum; Chlamydomonas reinhardtii, Chlamydomonas reinhardtii 2137a [Levitan 2005]
- RB60 is involved in the light-regulated translation of the psbA mRNA in the chloroplast of the unicellular alga Chlamydomonas reinhardtii, light controls the redox regulation of RB47 function via the coupling of RB47 and RB60 redox states, overview; Chlamydomonas reinhardtii [Alergand 2006]
- TXNDC5 directly interacts with Srx through its thioredoxin-like domains, binding and in vivo complexing analysis. The Srx-TXNDC5 interaction is not affected by the treatment of cells with exogenous H2O2; Homo sapiens [Chawsheen 2019]
- both chaperone and isomerase functions of PDI are essential for acceleration of the oxidative refolding and reactivation of dimeric alkaline protease inhibitor API, PDI acts as isomerase/chaperone for a few monomeric proteins assisting in disulfide bond formation and rearrangement of secreted proteins; Streptomyces sp., Streptomyces sp. NCIM 5127 [Pandhare 2004]
- cell-surface PDI is required for transnitrosation of metallothionein by S-nitroso-albumin in intact pulmonary vascular endothelial cells, overview; Rattus norvegicus [Zhang 2006]
- enzyme is involved in the proper folding or quality control of storage proteins; Glycine max [Kamauchi 2008]
- essential enzyme for yeast cell growth, both oxidase and isomerase activities are required; Saccharomyces cerevisiae [Xiao 2004]
- in vivo, disulfide bond formation is mainly catalyzed by protein disulfide isomerase; Conus marmoreus [Wang 2007]
- interactions between the C-terminal domain of Mnl1p and PDI, which include an intermolecular disulfide bond, are essential for subsequent introduction of a disulfide bond into the mannosidase homology domain of Mnl1p by PDI. This disulfide bond is essential for the ER-associated degradation activity of Mnl1p and in turn stabilizes the prolonged association of PDI with Mnl1p; Saccharomyces cerevisiae [Sakoh-Nakatogawa 2009]
- modeling of disulfide formation, the enzyme catalyzes disulfide formation and isomerization and acts as a chaperone inhibiting aggregation, enzyme assists in the system of chaperones and folding catalysts to ensure proper connection of disulfides and protein folding without improper interactions; Rattus norvegicus [Wilkinson 2004]
- modeling of disulfide formation, the enzyme catalyzes disulfide formation and isomerization and acts as a chaperone inhibiting aggregation, enzyme assists in the system of chaperones and folding catalysts to ensure proper connection of disulfides and protein folding without improper interactions, mechanism of incorrect disulfide recognition; Bos taurus [Wilkinson 2004]
- modeling of disulfide formation, the enzyme catalyzes disulfide formation and isomerization and acts as a chaperone inhibiting aggregation, enzyme assists in the system of chaperones and folding catalysts to ensure proper connection of disulfides and protein folding without improper interactions, the pancreatic enzyme is responsible for folding of a subset of secreted pancreatic zymogens; Homo sapiens [Wilkinson 2004]
- protein disulfide isomerase PDI directly interacts with thiol-containing fibrinogen receptor alphaIIbbeta3. PDI has greater ability to isomerize disulfide bonds than the alphaIIbbeta3 integrin; Homo sapiens [Manickam 2008]
- protein disulfide isomerase contributes to the activation of cryptic initiator protein tissue factoron microvesicles in vitro; Homo sapiens [Reinhardt 2008]
- protein disulfide isomerase directly promotes initiator protein tissue factor-dependent fibrin production during thrombus formation in vivo; Mus musculus [Reinhardt 2008]
- protein disulfide isomerase serves as a subunit of at least two enzymes, the beta-subunit of the enzyme prolyl hydroxylase and an ER triglyceride transferase; Mammalia [Gilbert 1998]
- protein disulfide isomerases are involved in blood feeding, viability and oocyte development, probably by mediating the formation of disulfide bond-containing proteins of the ticks and the formation of basement membrane and cuticle components such as extracellular matrix; Haemaphysalis longicornis [Liao 2008]
- regulation of PDI and PDI homologues activities, in vivo isomerase activity depends only on full-length PDI, not on PDI-homologues, modeling of disulfide formation, the enzyme catalyzes disulfide formation and isomerization and acts as a chaperone inhibiting aggregation, enzyme assists in the system of chaperones and folding catalysts to ensure proper connection of disulfides and protein folding without improper interactions; Saccharomyces cerevisiae [Wilkinson 2004]
- sperm surface protein disulfide isomerase activity plays a role in gamete fusion and sperm-egg interaction, the enzyme mediates conformational changes by thiol-disulfide exchange in fusion-active proteins, participation of ERp57, overview; Mus musculus [Ellerman 2006]
- structure and mechanism of PDI in disulfide formation and oxidative protein folding, overview; Chlamydomonas reinhardtii, Arabidopsis thaliana, Homo sapiens, Saccharomyces cerevisiae [Gruber 2006]

References:
[Freedman 1988] Freedman, R.B.; Hawkins, H.C.; Murant, S.J.; Reid, L. Protein disulphide-isomerase: a homologue of thioredixin implicated in the biosynthesis of secretory proteins (1988), Biochem. Soc. Trans., 16, 96-99.
[Gilbert 1998] Gilbert, H.F. Protein disulfide isomerase (1998), Methods Enzymol., 290, 26-50.
[Noiva 1994] Noiva, R. Enzymatic catalysis of disulfide formation (1994), Protein Expr. Purif., 5, 1-13.
[Freeman 1994] Freeman, R.B.; Hirst, T.R.; Tuite, M.F. Protein disulphide isomerase: building bridges in protein folding (1994), Trends Biochem. Sci., 19, 331-336.
[Koivunen 1999] Koivunen, P.; Pirneskoski, A.; Karvonen, P.; Ljung, J.; Helaakoski, T.; Notbohm, H.; Kivirikko, K.I. The acidic C-terminal domain of protein disulfide isomerase is not critical for the enzyme subunit function or for the chaperone or disulfide isomerase activities of the polypeptide (1999), EMBO J., 18, 65-74.
[Knodler 1999] Knodler, L.A.; Noiva, R.; Mehta, K.; McCaffery, J.M.; Aley, S.B.; Svard, S.G.; Nystul, T.G.; Reiner, D.S.; Silberman, J.D.; Gillin, F.D. Novel protein-disulfide isomerases from the early-diverging protist Giardia lamblia (1999), J. Biol. Chem., 274, 29805-29811.
[Nardai 2001] Nardai, G.; Braun, L.; Csala, M.; Mile, V.; Csermely, P.; Benedetti, A.; Mandl, J.; Banhegyi, G. Protein-disulfide isomerase- and protein thiol-dependent dehydroascorbate reduction and ascorbate accumulation in the lumen of the endoplasmic reticulum (2001), J. Biol. Chem., 276, 8825-8828.
[Banaszak 2004] Banaszak, K.; Mechin, I.; Frost, G.; Rypniewski, W. Structure of the reduced disulfide-bond isomerase DsbC from Escherichia coli (2004), Acta Crystallogr. Sect. D, 60, 1747-1752.
[Wilkinson 2004] Wilkinson, B.; Gilbert, H.F. Protein disulfide isomerase (2004), Biochim. Biophys. Acta, 1699, 35-44.
[Tian 2006] Tian, G.; Xiang, S.; Noiva, R.; Lennarz, W.J.; Schindelin, H. The crystal structure of yeast protein disulfide isomerase suggests cooperativity between its active sites (2006), Cell, 124, 61-73.
[Urban 2001] Urban, A.; Leipelt, M.; Eggert, T.; Jaeger, K.E. DsbA and DsbC affect extracellular enzyme formation in Pseudomonas aeruginosa (2001), J. Bacteriol., 183, 587-596.
[Xiao 2004] Xiao, R.; Wilkinson, B.; Solovyov, A.; Winther, J.R.; Holmgren, A.; Lundstrom-Ljung, J.; Gilbert, H.F. The contributions of protein disulfide isomerase and its homologues to oxidative protein folding in the yeast endoplasmic reticulum (2004), J. Biol. Chem., 279, 49780-49786.
[Berkmen 2005] Berkmen, M.; Boyd, D.; Beckwith, J. The nonconsecutive disulfide bond of Escherichia coli phytase (AppA) renders it dependent on the protein-disulfide isomerase, DsbC (2005), J. Biol. Chem., 280, 11387-11394.
[Wilkinson 2005] Wilkinson, B.; Xiao, R.; Gilbert, H.F. A structural disulfide of yeast protein-disulfide isomerase destabilizes the active site disulfide of the N-terminal thioredoxin domain (2005), J. Biol. Chem., 280, 11483-11487.
[van Lith 2005] van Lith, M.; Hartigan, N.; Hatch, J.; Benham, A.M. PDILT, a divergent testis-specific protein disulfide isomerase with a non-classical SXXC motif that engages in disulfide-dependent interactions in the endoplasmic reticulum (2005), J. Biol. Chem., 280, 1376-1383.
[Hiniker 2005] Hiniker, A.; Collet, J.F.; Bardwell, J.C. Copper stress causes an in vivo requirement for the Escherichia coli disulfide isomerase DsbC (2005), J. Biol. Chem., 280, 33785-33791.
[Li 2005] Li, S.J.; Hong, X.G.; Shi, Y.Y.; Li, H.; Wang, C.C. Annular arrangement and collaborative actions of four domains of protein disulfide isomerase - A small angle X-ray scattering study in solution (2005), J. Biol. Chem., 281, 6581-6588.
[Tsai 2005] Tsai, C.W.; Duggan, P.F.; Shimp, R.L., Jr.; Miller, L.H.; Narum, D.L. Overproduction of Pichia pastoris or Plasmodium falciparum protein disulfide isomerase affects expression, folding and O-linked glycosylation of a malaria vaccine candidate expressed in P. pastoris (2005), J. Biotechnol., 121, 458-470.
[Heras 2004] Heras, B.; Edeling, M.A.; Schirra, H.J.; Raina, S.; Martin, J.L. Crystal structures of the DsbG disulfide isomerase reveal an unstable disulfide (2004), Proc. Natl. Acad. Sci. USA, 101, 8876-8881.
[Levitan 2005] Levitan, A.; Trebitsh, T.; Kiss, V.; Pereg, Y.; Dangoor, I.; Danon, A. Dual targeting of the protein disulfide isomerase RB60 to the chloroplast and the endoplasmic reticulum (2005), Proc. Natl. Acad. Sci. USA, 102, 6225-6230.
[Pandhare 2004] Pandhare, J.; Deshpande, V. Both chaperone and isomerase functions of protein disulfide isomerase are essential for acceleration of the oxidative refolding and reactivation of dimeric alkaline protease inhibitor (2004), Protein Sci., 13, 2493-2501.
[Maattanen 2006] Maattanen, P.; Kozlov, G.; Gehring, K.; Thomas, D.Y. ERp57 and PDI: multifunctional protein disulfide isomerases with similar domain architectures but differing substrate-partner associations (2006), Biochem. Cell Biol., 84, 881-889.
[Winter 2007] Winter, A.D.; McCormack, G.; Page, A.P. Protein disulfide isomerase activity is essential for viability and extracellular matrix formation in the nematode Caenorhabditis elegans (2007), Dev. Biol., 308, 449-461.
[Ellerman 2006] Ellerman, D.A.; Myles, D.G.; Primakoff, P. A role for sperm surface protein disulfide isomerase activity in gamete fusion: evidence for the participation of ERp57 (2006), Dev. Cell, 10, 831-837.
[Hiroi 2006] Hiroi, T.; Okada, K.; Imaoka, S.; Osada, M.; Funae, Y. Bisphenol A binds to protein disulfide isomerase and inhibits its enzymatic and hormone-binding activities (2006), Endocrinology, 147, 2773-2780.
[Zhang 2006] Zhang, L.M.; St Croix, C.; Cao, R.; Wasserloos, K.; Watkins, S.C.; Stevens, T.; Li, S.; Tyurin, V.; Kagan, V.E.; Pitt, B.R. Cell-surface protein disulfide isomerase is required for transnitrosation of metallothionein by S-nitroso-albumin in intact rat pulmonary vascular endothelial cells (2006), Exp. Biol. Med., 231, 1507-1515.
[Pedone 2006] Pedone, E.; Limauro, D.; D'Alterio, R.; Rossi, M.; Bartolucci, S. Characterization of a multifunctional protein disulfide oxidoreductase from Sulfolobus solfataricus (2006), FEBS J., 273, 5407-5420.
[Wang 2007] Wang, Z.Q.; Han, Y.H.; Shao, X.X.; Chi, C.W.; Guo, Z.Y. Molecular cloning, expression and characterization of protein disulfide isomerase from Conus marmoreus (2007), FEBS J., 274, 4778-4787.
[Knizetova 2006] Knizetova, P.; Vancova, I.; Kocakova, P.; Slovak, M.; Proost, P.; Kopacek, J. New member of the protein disulfide isomerase (PDI) family identified in Amblyomma variegatum tick (2006), Insect Biochem. Mol. Biol., 36, 943-953.
[Liao 2007] Liao, M.; Hatta, T.; Umemiya, R.; Huang, P.; Jia, H.; Gong, H.; Zhou, J.; Nishikawa, Y.; Xuan, X.; Fujisaki, K. Identification of three protein disulfide isomerase members from Haemaphysalis longicornis tick (2007), Insect Biochem. Mol. Biol., 37, 641-654.
[Mahajan 2006] Mahajan, B.; Noiva, R.; Yadava, A.; Zheng, H.; Majam, V.; Mohan, K.V.; Moch, J.K.; Haynes, J.D.; Nakhasi, H.; Kumar, S. Protein disulfide isomerase assisted protein folding in malaria parasites (2006), Int. J. Parasitol., 36, 1037-1048.
[Tapley 2007] Tapley, T.L.; Eichner, T.; Gleiter, S.; Ballou, D.P.; Bardwell, J.C. Kinetic characterization of the disulfide bond-forming enzyme DsbB (2007), J. Biol. Chem., 282, 10263-10271.
[Gruber 2007] Gruber, C.W.; Cemazar, M.; Clark, R.J.; Horibe, T.; Renda, R.F.; Anderson, M.A.; Craik, D.J. A novel plant protein-disulfide isomerase involved in the oxidative folding of cystine knot defense proteins (2007), J. Biol. Chem., 282, 20435-20446.
[Kim 2006] Kim, S.J.; Choi, Y.S.; Kim, H.G.; Park, E.H.; Lim, C.J. Cloning, characterization and regulation of a protein disulfide isomerase from the fission yeast Schizosaccharomyces pombe (2006), Mol. Biol. Rep., 33, 187-196.
[Schultz-Norton 2006] Schultz-Norton, J.R.; McDonald, W.H.; Yates, J.R.; Nardulli, A.M. Protein disulfide isomerase serves as a molecular chaperone to maintain estrogen receptor alpha structure and function (2006), Mol. Endocrinol., 20, 1982-1995.
[Hong 2007] Hong, B.X.; Soong, L. Identification and enzymatic activities of four protein disulfide isomerase (PDI) isoforms of Leishmania amazonensis (2007), Parasitol. Res., 102, 437-446.
[Shimada 2007] Shimada, H.; Mochizuki, M.; Ogura, K.; Froehlich, J.E.; Osteryoung, K.W.; Shirano, Y.; Shibata, D.; Masuda, S.; Mori, K.; Takamiya, K. Arabidopsis cotyledon-specific chloroplast biogenesis factor CYO1 is a protein disulfide isomerase (2007), Plant Cell, 19, 3157-3169.
[Alergand 2006] Alergand, T.; Peled-Zehavi, H.; Katz, Y.; Danon, A. The chloroplast protein disulfide isomerase RB60 reacts with a regulatory disulfide of the RNA-binding protein RB47 (2006), Plant Cell Physiol., 47, 540-548.
[Kozlov 2006] Kozlov, G.; Maattanen, P.; Schrag, J.D.; Pollock, S.; Cygler, M.; Nagar, B.; Thomas, D.Y.; Gehring, K. Crystal structure of the bb domains of the protein disulfide isomerase ERp57 (2006), Structure, 14, 1331-1339.
[Gruber 2006] Gruber, C.W.; Cemazar, M.; Heras, B.; Martin, J.L.; Craik, D.J. Protein disulfide isomerase: the structure of oxidative folding (2006), Trends Biochem. Sci., 31, 455-464.
[Gowthaman 2008] Gowthaman, U.; Jayakanthan, M.; Sundar, D. Molecular docking studies of dithionitrobenzoic acid and its related compounds to protein disulfide isomerase: computational screening of inhibitors to HIV-1 entry (2008), BMC Bioinformatics, 9 Suppl 12, S14.
[Manickam 2008] Manickam, N.; Sun, X.; Li, M.; Gazitt, Y.; Essex, D.W. Protein disulphide isomerase in platelet function (2008), Br. J. Haematol., 140, 223-229.
[Hernandez 2008] Hernandez, G.; Anderson, J.S.; LeMaster, D.M. Electrostatic stabilization and general base catalysis in the active site of the human protein disulfide isomerase a domain monitored by hydrogen exchange (2008), ChemBioChem, 9, 768-778.
[Kamauchi 2008] Kamauchi, S.; Wadahama, H.; Iwasaki, K.; Nakamoto, Y.; Nishizawa, K.; Ishimoto, M.; Kawada, T.; Urade, R. Molecular cloning and characterization of two soybean protein disulfide isomerases as molecular chaperones for seed storage proteins (2008), FEBS J., 275, 2644-2658.
[Liao 2008] Liao, M.; Boldbaatar, D.; Gong, H.; Huang, P.; Umemiya, R.; Harnnoi, T.; Zhou, J.; Tanaka, T.; Suzuki, H.; Xuan, X.; Fujisaki, K. Functional analysis of protein disulfide isomerases in blood feeding, viability and oocyte development in Haemaphysalis longicornis ticks (2008), Insect Biochem. Mol. Biol., 38, 285-295.
[Reinhardt 2008] Reinhardt, C.; von Bruehl, M.L.; Manukyan, D.; Grahl, L.; Lorenz, M.; Altmann, B.; Dlugai, S.; Hess, S.; Konrad, I.; Orschiedt, L.; Mackman, N.; Ruddock, L.; Massberg, S.; Engelmann, B. Protein disulfide isomerase acts as an injury response signal that enhances fibrin generation via tissue factor activation (2008), J. Clin. Invest., 118, 1110-1122.
[Cho 2008] Cho, J.; Furie, B.C.; Coughlin, S.R.; Furie, B. A critical role for extracellular protein disulfide isomerase during thrombus formation in mice (2008), J. Clin. Invest., 118, 1123-1131.
[Fu 2008] Fu, X.; Wang, P.; Zhu, B.T. Protein disulfide isomerase is a multifunctional regulator of estrogenic status in target cells (2008), J. Steroid Biochem. Mol. Biol., 112, 127-137.
[Wang 2008c] Wang, Y.; Narayan, M. pH Dependence of the isomerase activity of protein disulfide isomerase: insights into its functional relevance (2008), Protein J., 27, 181-185.
[Goo 2008b] Goo, T.W.; Yun, E.Y.; Kim, S.W.; Choi, K.H.; Kang, S.W.; Shin, K.; Yu, K.; Kwon, O. Domain a' of Bombyx mori protein disulfide isomerase has chaperone activity (2008), Z. Naturforsch. C, 63, 435-439.
[Fu 2010] Fu, X.M.; Zhu, B.T. Human pancreas-specific protein disulfide isomerase (PDIp) can function as a chaperone independently of its enzymatic activity by forming stable complexes with denatured substrate proteins (2010), Biochem. J., 429, 157-169.
[Akama 2010] Akama, K.; Horikoshi, T.; Sugiyama, A.; Nakahata, S.; Akitsu, A.; Niwa, N.; Intoh, A.; Kakui, Y.; Sugaya, M.; Takei, K.; Imaizumi, N.; Sato, T.; Matsumoto, R.; Iwahashi, H.; Kashiwabara, S.; Baba, T.; Nakamura, M.; Toda, T. Protein disulfide isomerase-P5, down-regulated in the final stage of boar epididymal sperm maturation, catalyzes disulfide formation to inhibit protein function in oxidative refolding of reduced denatured lysozyme (2010), Biochim. Biophys. Acta, 1804, 1272-1284.
[Ayala Yanez 2010] Ayala Yanez, R.; Conn, P.M. Protein disulfide isomerase chaperone ERP-57 decreases plasma membrane expression of the human GnRH receptor (2010), Cell Biochem. Funct., 28, 66-73.
[Tamang 2009] Tamang, D.L.; Alves, B.N.; Elliott, V.; Redelman, D.; Wadhwa, R.; Fraser, S.A.; Hudig, D. Regulation of perforin lysis: implications for protein disulfide isomerase proteins (2009), Cell. Immunol., 255, 82-92.
[Okada 2009] Okada, K.; Hashimoto, S.; Funae, Y.; Imaoka, S. Hydroxylated polychlorinated biphenyls (PCBs) interact with protein disulfide isomerase and inhibit its activity (2009), Chem. Res. Toxicol., 22, 899-904.
[Vargas-Albores 2009] Vargas-Albores, F.; Martinez-Martinez, A.; Aguilar-Campos, J.; Jimenez-Vega, F. The expression of protein disulfide isomerase from Litopenaeus vannamei hemocytes is regulated by bacterial inoculation (2009), Comp. Biochem. Physiol. D, 4, 141-146.
[Lee 2010a] Lee, S.O.; Cho, K.; Cho, S.; Kim, I.; Oh, C.; Ahn, K. Protein disulphide isomerase is required for signal peptide peptidase-mediated protein degradation (2010), EMBO J., 29, 363-375.
[Denisov 2009] Denisov, A.Y.; Maeaettaenen, P.; Dabrowski, C.; Kozlov, G.; Thomas, D.Y.; Gehring, K. Solution structure of the bb domains of human protein disulfide isomerase (2009), FEBS J., 276, 1440-1449.
[Iwasaki 2009] Iwasaki, K.; Kamauchi, S.; Wadahama, H.; Ishimoto, M.; Kawada, T.; Urade, R. Molecular cloning and characterization of soybean protein disulfide isomerase family proteins with nonclassic active center motifs (2009), FEBS J., 276, 4130-4141.
[Novo 2009] Novo, C.; Martins, T.M.; Prata, S.; Lopes, A.; Armada, A. Gene sequencing, modelling and immunolocalization of the protein disulfide isomerase from Plasmodium chabaudi (2009), Int. J. Biol. Macromol., 45, 399-406.
[Sakoh-Nakatogawa 2009] Sakoh-Nakatogawa, M.; Nishikawa, S.; Endo, T. Roles of protein-disulfide isomerase-mediated disulfide bond formation of yeast Mnl1p in endoplasmic reticulum-associated degradation (2009), J. Biol. Chem., 284, 11815-11825.
[Okada 2010] Okada, K.; Hashimoto, S.; Imaoka, S. Biological functions of protein disulfide isomerase as a target of phenolic endocrine-disrupting chemicals (2010), J. Health Sci., 56, 1-13.
[Serve 2010] Serve, O.; Kamiya, Y.; Maeno, A.; Nakano, M.; Murakami, C.; Sasakawa, H.; Yamaguchi, Y.; Harada, T.; Kurimoto, E.; Yagi-Utsumi, M.; Iguchi, T.; Inaba, K.; Kikuchi, J.; Asami, O.; Kajino, T.; Oka, T.; Nakasako, M.; Kato, K. Redox-dependent domain rearrangement of protein disulfide isomerase coupled with exposure of its substrate-binding hydrophobic surface (2010), J. Mol. Biol., 396, 361-374.
[Park 2009] Park, S.W.; Zhen, G.; Verhaeghe, C.; Nakagami, Y.; Nguyenvu, L.T.; Barczak, A.J.; Killeen, N.; Erle, D.J. The protein disulfide isomerase AGR2 is essential for production of intestinal mucus (2009), Proc. Natl. Acad. Sci. USA, 106, 6950-6955.
[Kozlov 2009] Kozlov, G.; Maeaettaenen, P.; Schrag, J.D.; Hura, G.L.; Gabrielli, L.; Cygler, M.; Thomas, D.Y.; Gehring, K. Structure of the noncatalytic domains and global fold of the protein disulfide isomerase ERp72 (2009), Structure, 17, 651-659.
[Lahav 2009] Lahav, J.; Karniel, E.; Bagoly, Z.; Sheptovitsky, V.; Dardik, R.; Inbal, A. Coagulation factor XIII serves as protein disulfide isomerase (2009), Thromb. Haemost., 101, 840-844.
[Kozlov 2010] Kozlov, G.; Azeroual, S.; Rosenauer, A.; Maeaettaenen, P.; Denisov, A.Y.; Thomas, D.Y.; Gehring, K. Structure of the catalytic a0a fragment of the protein disulfide isomerase ERp72 (2010), J. Mol. Biol., 401, 618-625.
[Onda 2011] Onda, Y.; Nagamine, A.; Sakurai, M.; Kumamaru, T.; Ogawa, M.; Kawagoe, Y. Distinct roles of protein disulfide isomerase and P5 sulfhydryl oxidoreductases in multiple pathways for oxidation of structurally diverse storage proteins in rice (2011), Plant Cell, 23, 210-223.
[Gulerez 2012] Gulerez, I.E.; Kozlov, G.; Rosenauer, A.; Gehring, K. Structure of the third catalytic domain of the protein disulfide isomerase ERp46 (2012), Acta Crystallogr. Sect. F, 68, 378-381.
[Eletto 2014] Eletto, D.; Eletto, D.; Dersh, D.; Gidalevitz, T.; Argon, Y. Protein disulfide isomerase A6 controls the decay of IRE1alpha signaling via disulfide-dependent association (2014), Mol. Cell, 53, 562-576.
[Inagaki 2015] Inagaki, K.; Satoh, T.; Yagi-Utsumi, M.; Le Gulluche, A.C.; Anzai, T.; Uekusa, Y.; Kamiya, Y.; Kato, K. Redox-coupled structural changes of the catalytic a' domain of protein disulfide isomerase (2015), FEBS Lett., 589, 2690-2694 .
[Onda 2014] Onda, Y.; Kobori, Y. Differential activity of rice protein disulfide isomerase family members for disulfide bond formation and reduction (2014), FEBS Open Bio, 4, 730-734 .
[Caba 2018] Caba, C.; Khan, H.; Auld, J.; Ushioda, R.; Araki, K.; Nagata, K.; Mutus, B. Conserved residues Lys57 and Lys401 of protein disulfide isomerase maintain an active site conformation for optimal activity Implications for post-translational regulation (2018), Front. Mol. Biosci., 5, 18 .
[Yang 2014] Yang, S.; Wang, X.; Cui, L.; Ding, X.; Niu, L.; Yang, F.; Wang, C.; Wang, C.C.; Lou, J. Compact conformations of human protein disulfide isomerase (2014), PLoS ONE, 9, e103472 .
[Neves 2017] Neves, R.P.P.; Fernandes, P.A.; Ramos, M.J. Mechanistic insights on the reduction of glutathione disulfide by protein disulfide isomerase (2017), Proc. Natl. Acad. Sci. USA, 114, E4724-E4733 .
[Roemer 2016] Roemer, R.A.; Wells, S.A.; Emilio Jimenez-Roldan, J.; Bhattacharyya, M.; Vishweshwara, S.; Freedman, R.B. The flexibility and dynamics of protein disulfide isomerase (2016), Proteins, 84, 1776-1785 .
[Yagi-Utsumi 2015] Yagi-Utsumi, M.; Satoh, T.; Kato, K. Structural basis of redox-dependent substrate binding of protein disulfide isomerase (2015), Sci. Rep., 5, 13909 .
[Chawsheen 2019] Chawsheen, H.A.; Jiang, H.; Ying, Q.; Ding, N.; Thapa, P.; Wei, Q. The redox regulator sulfiredoxin forms a complex with thioredoxin domain-containing 5 protein in response to ER stress in lung cancer cells (2019), J. Biol. Chem., 294, 8991-9006 .
[Furlong 2019] Furlong, E.J.; Kurth, F.; Premkumar, L.; Whitten, A.E.; Martin, J.L. Engineered variants provide new insight into the structural properties important for activity of the highly dynamic, trimeric protein disulfide isomerase ScsC from Proteus mirabilis (2019), Acta Crystallogr. Sect. D, 75, 296-307.